alcohol sulfotransferase
KEGG ortholog K01015
Symbol: SULT2B
EC: 2.8.2.2

[Reactions catalysed]
  Alcohol + 3'-Phosphoadenylyl sulfate <=> Alkyl sulfate + Adenosine 3',5'-bisphosphate (R00629)
  3'-Phosphoadenylyl sulfate + Dehydroepiandrosterone <=> Adenosine 3',5'-bisphosphate + Dehydroepiandrosterone sulfate (R03405)
  Cholesterol + 3'-Phosphoadenylyl sulfate <=> Cholesterol sulfate + Adenosine 3',5'-bisphosphate (R08977)
  Pregnenolone + 3'-Phosphoadenylyl sulfate <=> 3beta-Hydroxypregn-5-en-20-one sulfate + Adenosine 3',5'-bisphosphate (R08978)

[Pathways]
  Steroid hormone biosynthesis (map00140)
  Metabolic pathways (map01100)

[Diseases]
  Autosomal recessive congenital ichthyosis (H00734)

[Functional classification]
  Enzymes > 2. Transferases > 2.8  Transferring sulfur-containing groups > 2.8.2  Sulfotransferases > 2.8.2.2  alcohol sulfotransferase

[Genes in model organisms]
  Homo sapiens (human): SULT2B1
  Mus musculus (house mouse): Sult2b1
  Rattus norvegicus (rat): Sult2b1
  Danio rerio (zebrafish): sult2st1, sult2st3, sult2st2

[Cross-references]
  GO: 0004027

[References]
  Fuda H et al. Mutational analysis of human hydroxysteroid sulfotransferase SULT2B1 isoforms reveals that exon 1B of the SULT2B1 gene produces cholesterol sulfotransferase, whereas exon 1A yields pregnenolone sulfotransferase. J Biol Chem 277:36161-6 (2002) doi:10.1074/jbc.M207165200
